MNXR145020: D-Glucuronolactone:NAD+ oxidoreductase

Reaction: NADH (MNXM10) + D-glucarate (MNXM1107695) + 3 H(+) (MNXM1) = D-glucurono-3,6-lactone (MNXM1105901) + NAD(+) (MNXM8) + 2 H2O (WATER)
Mass and charge balanced.
EC numbers: 1.2.1.3 (aldehyde dehydrogenase (NAD(+)))

The same reaction in each source database:
- BiGG GLACO (D-Glucuronolactone:NAD+ oxidoreductase): D-Glucarate + 3 H+ + Nicotinamide adenine dinucleotide - reduced = 2 H2O H2O + Nicotinamide adenine dinucleotide + D-glucurono-6,3-lactone
- BiGG GLACOm (D-Glucuronolactone:NAD+ oxidoreductase, mitochondrial): 3 H+ + Nicotinamide adenine dinucleotide - reduced + D-Glucarate = 2 H2O H2O + Nicotinamide adenine dinucleotide + D-glucurono-6,3-lactone
- KEGG R02957 (D-glucuronolactone:NAD+ oxidoreductase): D-Glucuronolactone + NAD+ + 2 H2O <=> D-Glucarate + NADH + H+
- MetaCyc RXN-14225: D-glucurono-6,3-lactone + NAD+ + 2 H2O => D-glucarate + NADH + 3 H+
- Rhea 30883: D-glucurono-3,6-lactone + NAD(+) + 2 H2O = D-glucarate + NADH + 3 H(+)
- ModelSEED rxn02122 (D-Glucuronolactone:NAD+ oxidoreductase; R02957; aldehyde dehydrogenase (D-Glucuronolactone, NADH)): 2 H2O + NAD + Glucurone = NADH + 3 H+ + D-Glucarate
- ModelSEED rxn32113 (D-Glucuronolactone:NAD+ oxidoreductase; rxn740_m): 2 H2O + NAD + Glucurone = NADH + 3 H+ + Glucarate
- ModelSEED rxn32117 (D-Glucuronolactone:NAD+ oxidoreductase; rxn740_p): 2 H2O + NAD + Glucurone = NADH + 3 H+ + Glucarate
- VMH GLACO: 2 Water + Nicotinamide adenine dinucleotide + D-glucurono-6,3-lactone => 3 h + Nicotinamide adenine dinucleotide - reduced + D-glucarate(2-)
- VMH GLACOm: 2 Water + Nicotinamide adenine dinucleotide + D-glucurono-6,3-lactone => 3 h + Nicotinamide adenine dinucleotide - reduced + D-glucarate(2-)
